# Mfrp
Organism: Mus musculus
Protein name: Membrane frizzled-related protein

Ligands in cell-cell communication lists:
C1qtnf5 (Complement C1q tumor necrosis factor-related protein 5): listed by Baccin 2020, Cain 2020, CellTalkDB, ConnectomeDB2025, LIANA mouse consensus, OmniPath ligrecextra, Skelly 2018; secreted ligand; curators' verdict: not expressed; PMID 21810984, 17122143, 12944416, 24531000, 16600989
Ptn (Pleiotrophin): listed by ConnectomeDB2025; inferred from the human pair; PMID 36178190